Oxidative phosphorylation in an organism that the file does not name
Subsystem of OptFlux repository model iVW583, a genome-scale metabolic model of an organism that the file does not name. It holds 10 reactions and 10 genes.

1. polyphosphate kinase, EC 2.7.4.1
   ATP + nPOLYP <=> ADP + POLYP  (cytoplasm)
   Genes: Contig1604.orf1

2. inorganic diphosphatase, EC 3.6.1.1
   PPI => 2 PI  (cytoplasm)
   Genes: Contig2115.orf15

3. ATP synthase, EC 3.6.3.14
   ADP + 4 H + PI <=> ATP  (cytoplasm)
   Genes: Contig2122.orf18

4. ATP synthase, EC 3.6.3.14
   ADP + 4 H + PI <=> ATP  (cytoplasm)
   Genes: Contig2122.orf20

5. NADH dehydrogenase, EC 1.6.5.3
   MK + NADH => MKH2 + NAD  (cytoplasm)
   Genes: Contig1886.orf6

6. cytochrome bd oxidase, EC 1.10.3.-
   MKH2 + 0.5 O2 => 2 H + MK  (cytoplasm)
   Genes: bd

7. NADH dehydrogenase, EC 1.6.5.3
   MK + NADH => MKH2 + NAD  (cytoplasm)
   Genes: Contig2072.orf1

8. cytochrome bc1-aa3 supercomplex, EC 1.10.3.-
   MKH2 + 0.5 O2 => 6 H + MK  (cytoplasm)
   Genes: bc_aa3

9. NADH dehydrogenase, EC 1.6.5.3
   MK + NADH => MKH2 + NAD  (cytoplasm)
   Genes: Contig2072.orf2

10. NADH dehydrogenase, EC 1.6.5.3
   MK + NADH => MKH2 + NAD  (cytoplasm)
   Genes: Contig2072.orf3

Genes: Contig1604.orf1, Contig2115.orf15, Contig2122.orf18, Contig2122.orf20, Contig1886.orf6, Contig2072.orf1, Contig2072.orf2, Contig2072.orf3, bd, bc_aa3